A drug

[Properties]
* Formula: C26H23N7O2. C4H4O4
* Exact mass: 581.2023
* Mol weight: 581.58

[Efficacy]
* Antineoplastic, Bruton's tyrosine kinase inhibitor

[Targets]
* BTK

[Pathways of the targets]
* Platelet activation (hsa04611)
* B cell receptor signaling pathway (hsa04662)

[Metabolism]
* Enzyme: CYP3A

[Class]
* Antineoplastic
* DG01918  Tyrosine kinase inhibitor
* DG02022  BTK inhibitor
* Metabolizing enzyme substrate
* DG01633  CYP3A/CYP3A4 substrate

This drug is Acalabrutinib maleate (USAN).
KEGG drug D11720

[Classification]
* Anatomical Therapeutic Chemical (ATC) classification > L ANTINEOPLASTIC AND IMMUNOMODULATING AGENTS > L01 ANTINEOPLASTIC AGENTS > L01E PROTEIN KINASE INHIBITORS > L01EL Bruton's tyrosine kinase (BTK) inhibitors > L01EL02 Acalabrutinib
* Drug groups > Antineoplastic > DG01918  Tyrosine kinase inhibitor > DG02022  BTK inhibitor > DG03089  Acalabrutinib
* Drug groups > Metabolizing enzyme substrate > DG01633  CYP3A/CYP3A4 substrate > DG03089  Acalabrutinib
* Target-based classification of drugs > Protein kinases > Non-receptor tyrosine kinases > TEC family > BTK
* Drug metabolizing enzymes and transporters [br08309.html] > Drug metabolizing enzymes

[Comment]
* ATC code: L01EL02
* Chemical structure group: DG03089
* Product (DG03089): D10893<JP/US> D12704<JP/US>

[Cross-references]
* CAS: 2242394-65-4
* PubChem: 405226586
